PON1
Organism: Homo sapiens
Identifier: P27169
Protein name: Serum paraoxonase/arylesterase 1

Regulation collected from pathway and interaction resources:
1. Signalling regulators without a cited paper, each activates PON1: APOA2 [Wang]
2. SP1 (Transcription factor Sp1) induces transcription of PON1 [ExTRI, SIGNOR, TRRUST, DoRothEA confidence D; PMID 12639220, 15380450, 18572174, 19013297, 20092859]
3. AHR (Aryl hydrocarbon receptor) induces transcription of PON1 [ExTRI, NTNU.Curated; PMID 15458977]
4. JUN (Transcription factor Jun) induces transcription of PON1 [ExTRI, HTRI, HTRIdb, NTNU.Curated, DoRothEA confidence D; PMID 21044622]
5. SREBF2 (Sterol regulatory element-binding protein 2) induces transcription of PON1 [DoRothEA-A, ExTRI, HTRI, HTRIdb, NTNU.Curated, SIGNOR, TRRUST, DoRothEA confidence A; PMID 20728021]
6. hsa-miR-616 targets the mRNA of PON1 [miRTarBase; PMID 23497787]

Intercellular roles and location: extracellular, intracellular, receptor, secreted, secreted enzyme